# BTRC (beta-transducin repeat containing E3 ubiquitin protein ligase)

Organism: Homo sapiens
Source: UbiBrowser, known E3 ligase substrates

E3 family: F-box

Substrates (111):
- ATF4 (activating transcription factor 4): SCF(BTRC) directs ubiquitination of NFKBIB, NFKBIE, ATF4, SMAD3, SMAD4, CDC25A, FBXO5 and probably NFKB2
- BCL10 (BCL10 immune signaling adaptor): PMID 24658274
- BCL2L11 (BCL2 like 11): PMID 24658274
- BHLHE40 (basic helix-loop-helix family member e40): PMID 25202122
- BMI1 (BMI1 proto-oncogene, polycomb ring finger): PMID 24658274
- BORA (BORA aurora kinase A activator): In mitosis, Bora is degraded in a manner dependent on Plk1 kinase activity and the E3 ubiquitin ligase SCF-betaTrCP; PMID 19390576
- BST2 (bone marrow stromal cell antigen 2): PMID 24658274
- BTG1 (BTG anti-proliferation factor 1): PMID 24658274
- BTG2 (BTG anti-proliferation factor 2): PMID 24658274
- CASP3 (caspase 3): PMID 24658274
- CCND1 (cyclin D1): PMID 24658274
- CCNE1 (cyclin E1): PMID 18851830
- CD4 (CD4 molecule): Phosphorylation of Vpu at two sites, Ser52 and Ser56, on the motif DSGXXS is required for the interaction of Vpu with the ubiquitin ligase SCF-betaTrCP which triggers CD4 degradation by the proteasome; PMID 14674748
- CDC25A (cell division cycle 25A): When analyzed by using Xenopus eggs, the binding of beta-TrCP to the DDG motif is essential for the Chk1-induced ubiquitination and degradation of Xenopus Cdc25A and also plays a role in the degradation of human Cdc25A; PMID 15845771
- CDC25B (cell division cycle 25B): PMID 21807946
- CDH1 (cadherin 1): PMID 24658274
- CDK1 (cyclin dependent kinase 1): We show that CDK1 is ubiquitinated by the E3 ubiquitin ligase SCFbetaTrCP and degraded by the lysosome; PMID 25149538
- CEP68 (centrosomal protein 68): PMID 22199232
- CHUK (component of inhibitor of nuclear factor kappa B kinase complex): PMID 19109186
- CLSPN (claspin): PMID 24658274
- COMMD1 (copper metabolism domain containing 1): PMID 20068069
- CPEB1 (cytoplasmic polyadenylation element binding protein 1): PMID 24658274
- CREBZF (CREB/ATF bZIP transcription factor): ATF4 represents a novel substrate for the SCF(betaTrCP) complex, which is the first mammalian E3 ubiquitin ligase identified so far for the control of the degradation of a bZIP transcription factor; PMID 11238952
- CTNNB1 (catenin beta 1): We found that BMP-2 stimulates Lrp5 expression and inhibits the expression of beta-TrCP, the F-box E3 ligase responsible for beta-catenin degradation and subsequently increases beta-catenin protein levels in osteoblasts; PMID 19795382
- CTTN (cortactin): PMID 24658274
- DAND5 (DAN domain BMP antagonist family member 5): PMID 24658274
- DDIT4 (DNA damage inducible transcript 4): Here, we show that REDD1 is subject to ubiquitin-mediated degradation mediated by the CUL4A-DDB1-ROC1-beta-TRCP E3 ligase complex and through the activity of glycogen synthase kinase 3beta; PMID 19557001
- DEPTOR (DEP domain containing MTOR interacting protein): PMID 24658274
- DLG1 (discs large MAGUK scaffold protein 1): Finally, we show that beta-TrCP selectively induces the degradation of the membrane-cytoplasmic pool, without affecting the nuclear pool of hDlg; PMID 12902344
- DLG5 (discs large MAGUK scaffold protein 5): PMID 12902344
- EEF2K (eukaryotic elongation factor 2 kinase): PMID 22669845
- ELAVL1 (ELAV like RNA binding protein 1): PMID 24658274
- ELF3 (E74 like ETS transcription factor 3): PMID 24658274
- EPOR (erythropoietin receptor): PMID 24658274
- FANCM (FA complementation group M): beta-TRCP and Plk1 are the key regulators of FANCM degradation; PMID 19270156
- FBXO5 (F-box protein 5): We further addressed this Vpu inhibitory function with respect to the degradation of Emi1 and Cdc25A, two betaTrCP substrates involved in cell-cycle progression; PMID 17676996
- FBXW11 (F-box and WD repeat domain containing 11): PMID 31406304
- FGD1 (FYVE, RhoGEF and PH domain containing 1): PMID 24658274
- FGD3 (FYVE, RhoGEF and PH domain containing 3): PMID 24658274
- FN1 (fibronectin 1): PMID 24658274
- FOXN2 (forkhead box N2): we find that FOXN2 binds to and is ubiquitinated by beta-Trcp ubiquitin ligase and RSK2 kinase for degradation.; PMID 29396548
- FOXO3 (forkhead box O3): PMID 20625400
- FZR1 (fizzy and cell division cycle 20 related 1): PMID 23972993
- GBF1 (golgi brefeldin A resistant guanine nucleotide exchange factor 1): GBF1 interaction with betaTrCP recruits GBF1 to the SCFbetaTrCP ubiquitin ligase complex, triggering its degradation; PMID 29898406
- GHR (growth hormone receptor): In the present study, we show that betaTrCP interacts directly via its WD40 domain with the UbE (ubiquitin-dependent endocytosis) motif in GHR, promoting GHR ubiquitination in vitro.; PMID 23607312
- GLI2 (GLI family zinc finger 2): PMID 24658274
- GLI3 (GLI family zinc finger 3): PMID 24658274
- GSK3B (glycogen synthase kinase 3 beta): Induction of Gsk3beta-beta-TrCP interaction is required for late phase stabilization of beta-catenin in canonical Wnt signaling.; PMID 24451375
- HNRNPD (heterogeneous nuclear ribonucleoprotein D): PMID 24658274
- HRAS (HRas proto-oncogene, GTPase): PMID 24658274
- HSF1 (heat shock transcription factor 1): PMID 24658274
- IFNAR1 (interferon alpha and beta receptor subunit 1): PMID 16551269
- IFNGR1 (interferon gamma receptor 1): PMID 24658274
- IL10RA (interleukin 10 receptor subunit alpha): PMID 24658274
- IRAK1 (interleukin 1 receptor associated kinase 1): PMID 24658274
- KDR (kinase insert domain receptor): PMID 22711876
- LPCAT1 (lysophosphatidylcholine acyltransferase 1): PMID 21068446
- LPIN2 (lipin 2): PMID 32008742
- MCL1 (MCL1 apoptosis regulator, BCL2 family member): PMID 24658274
- MDM2 (MDM2 proto-oncogene): Here, we report that Mdm2 is rapidly degraded after DNA damage and that phosphorylation of Mdm2 by casein kinase I (CKI) at multiple sites triggers its interaction with, and subsequent ubiquitination and destruction, by SCF(beta-TRCP); PMID 20708156
- METAP2 (methionyl aminopeptidase 2): PMID 11438690
- MIS18A (MIS18 kinetochore protein A): PMID 24658274
- MXI1 (MAX interactor 1, dimerization protein): Furthermore, we demonstrated that Mxi1 is phosphorylated at S160 site by the protein kinase S6K1 and subsequently degraded via the ubiquitin ligase beta-Trcp; PMID 29507620
- MYC (MYC proto-oncogene, bHLH transcription factor): Whereas SCFFbw7 with the Cdc34 ubiquitin-conjugating enzyme specifically requires lysine 48 (K48) of ubiquitin, SCFbeta-TrCP uses the UbcH5 ubiquitin-conjugating enzyme to form heterotypic polyubiquitin chains on Myc; PMID 20852628
- NFE2L1 (NFE2 like bZIP transcription factor 1): PMID 24658274
- NFE2L2 (NFE2 like bZIP transcription factor 2): PMID 24658274
- NFKB1 (nuclear factor kappa B subunit 1): SCF(BTRC) mediates the ubiquitination of NFKBIA, NFKBIB and NFKBIE; the degradation frees the associated NFKB1 to translocate into the nucleus and to activate transcription
- NFKB2 (nuclear factor kappa B subunit 2): SCF(BTRC) mediates the ubiquitination of phosphorylated NFKB1/nuclear factor NF-kappa-B p105 subunit, ATF4, SMAD3, SMAD4, CDC25A, DLG1, FBXO5 and probably NFKB2
- NFKBIA (NFKB inhibitor alpha): The data presented show that phosphorylated IkappaBalpha is stable in rotavirus-infected cells because infection induces proteasome-dependent degradation of beta-TrCP; PMID 19180189
- NFKBIB (NFKB inhibitor beta): SCF(BTRC) mediates the ubiquitination of NFKBIA, NFKBIB and NFKBIE; the degradation frees the associated NFKB1 to translocate into the nucleus and to activate transcription
- NFKBIE (NFKB inhibitor epsilon): SCF(BTRC) directs ubiquitination of NFKBIB, NFKBIE, ATF4, SMAD3, SMAD4, CDC25A, FBXO5 and probably NFKB2
- NRF1 (nuclear respiratory factor 1): PMID 21911472
- PDCD4 (programmed cell death 4): PMID 17053147
- PER1 (period circadian regulator 1): Finally, RNA interference against beta-TRCP greatly decreases Clock-dependent gene expression in tissue culture cells, indicating that beta-TRCP controls endogenous Per1 activity and the circadian clock by directly targeting Per1 for degradation; PMID 15917222
- PER2 (period circadian regulator 2): Mathematical modeling conceptualizes the authors' findings and suggests that loss of sustained rhythmicity in cells with eliminated beta-TrCP-mediated PER2 degradation is due to excessive nuclear repression, a prediction they verified experimentally; PMID 17876059
- PFKFB3 (6-phosphofructo-2-kinase/fructose-2,6-biphosphatase 3): PMID 24658274
- PHLPP1 (PH domain and leucine rich repeat protein phosphatase 1): PMID 24658274
- PKD2 (polycystin 2, transient receptor potential cation channel): Replacements of serines in a phosphodegron motif in TAZ prevent beta-Trcp binding and PC2 degradation; PMID 17636028
- PLK4 (polo like kinase 4): PMID 22199232
- PRLR (prolactin receptor): Knockdown of beta-TrCP expression inhibits the ubiquitination and degradation of PRLR and promotes PRL-dependent phosphorylation of Stat5 as well as Stat5-dependent transcription in cells; PMID 15082796
- PSMD4 (proteasome 26S subunit ubiquitin receptor, non-ATPase 4): PMID 19240029
- PTP4A3 (protein tyrosine phosphatase 4A3): PMID 24658274
- PTTG1 (PTTG1 regulator of sister chromatid separation, securin): PMID 24658274
- RASSF1 (Ras association domain family member 1): PMID 24658274
- RCAN1 (regulator of calcineurin 1): In vitro ubiquitination assay showed that SCFbeta-TrCP but not SCFFBW4 increased ubiquitination of RCAN1, dependent on H2O2 stimulation; PMID 18575781
- REST (RE1 silencing transcription factor): Our data suggest that LMP1-95-8 is a pseudo-substrate of SCFHOS/betaTrCP E3 ubiquitin ligase and that interaction between LMP1 and HOS restricts the extent of LMP1-induced NF-kappaB signaling; PMID 14523018
- SMAD3 (SMAD family member 3): SCF(BTRC) mediates the ubiquitination of phosphorylated NFKB1/nuclear factor NF-kappa-B p105 subunit, ATF4, SMAD3, SMAD4, CDC25A, DLG1, FBXO5 and probably NFKB2
- SMAD4 (SMAD family member 4): SCF(BTRC) mediates the ubiquitination of phosphorylated NFKB1/nuclear factor NF-kappa-B p105 subunit, ATF4, SMAD3, SMAD4, CDC25A, DLG1, FBXO5 and probably NFKB2
- SNAI1 (snail family transcriptional repressor 1): PMID 22199232
- SP1 (Sp1 transcription factor): PMID 19372209
- SPAAR (small regulatory polypeptide of amino acid response): PMID 24658274
- STAT1 (signal transducer and activator of transcription 1): PMID 24658274
- TAFAZZIN (tafazzin, phospholipid-lysophospholipid transacylase): PMID 20858893
- TBC1D7 (TBC1 domain family member 7): The sequence immediately upstream of Ser-124 aligned with a canonical beta-TrCP degron, and we found that the E3 ubiquitin ligase beta-TrCP2 ubiquitinates TBC1D7 and decreases its stability; PMID 30143532
- TERF1 (telomeric repeat binding factor 1): PMID 24658274
- TFAP4 (transcription factor AP-4): We have found that, during the G2 phase of the cell division cycle, TFAP4 is targeted for proteasome-dependent degradation by the SCF(betaTrCP) ubiquitin ligase; PMID 24500709
- TFRC (transferrin receptor): We also found that beta-transducin repeat containing E3 ubiqutin protein ligase (betaTrCP) was a genuine E3 for the ubiquitination of TFRC, and TRIB2 was unable to decline labile iron level once upon betaTrCP was knocked out; PMID 34315867
- TIAM1 (TIAM Rac1 associated GEF 1): Degradation of Tiam1 by casein kinase 1 and the SCFbetaTrCP ubiquitin ligase controls the duration of mTOR-S6K signaling.; PMID 25124033
- TP53 (tumor protein p53): PMID 24658274
- TRAF3IP2 (TRAF3 interacting protein 2): PMID 24658274
- TRIB2 (tribbles pseudokinase 2): In the present study, we reveal that the stability and ubiquitination of TRIB2 can also be controlled by ubiquitin E3 ligase SCF(beta-TRCP); PMID 24211582
- TWIST1 (twist family bHLH transcription factor 1): PMID 24658274
- UBR2 (ubiquitin protein ligase E3 component n-recognin 2): CUL1-βTrCP E3 ligase complex induces Lys48-linked ubiquitination and degradation of UBR2.; PMID 38225265
- UHRF1 (ubiquitin like with PHD and ring finger domains 1): PMID 23297342
- USP37 (ubiquitin specific peptidase 37): Skp1-Cul1-F-box ubiquitin ligase (SCF(betaTrCP))-mediated destruction of the ubiquitin-specific protease USP37 during G2-phase promotes mitotic entry; PMID 23027877
- USP47 (ubiquitin specific peptidase 47): PMID 24658274
- WEE1 (WEE1 G2 checkpoint kinase): At the onset of mitosis, Wee1 is ubiquitinated by the E3 ubiquitin ligase SCF(beta-TrCP) and subsequently degraded by the proteasome machinery; PMID 18560763
- WWTR1 (WW domain containing transcription regulator 1): The hippo tumor pathway promotes TAZ degradation by phosphorylating a phosphodegron and recruiting the SCF{beta}-TrCP E3 ligase.; PMID 20858893
- XRCC1 (X-ray repair cross complementing 1): E3 ligase beta-TrCP catalyzed the poly-ubiquitination of XRCC1 to promote its proteasome-dependent degradation; PMID 31043584
- YAP1 (Yes1 associated transcriptional regulator): PMID 24658274
- ZNRF3 (zinc and ring finger 3): Furthermore, the Cullin 1-specific SCF complex containing beta-TRCP has been identified to directly interact with and ubiquitinate ZNRF3 thereby regulating its protein stability; PMID 29497989
